Type: protein
Organism: Homo sapiens

Targets:
1. [this protein] up-regulates the quantity of alpha-D-glucose 1-phosphate(2-) (small molecule) by chemical modification. PMID 32898648
2. [this protein] up-regulates the quantity of alpha-D-glucose 6-phosphate(2-) (small molecule) by chemical modification. PMID 32898648
3. [this protein] down-regulates the quantity of alpha-D-glucose 1-phosphate(2-) (small molecule) by chemical modification. PMID 32898648
4. [this protein] down-regulates the quantity of alpha-D-glucose 6-phosphate(2-) (small molecule) by chemical modification. PMID 32898648

Regulator: PGM1
Identifier: P36871
Protein name: Phosphoglucomutase-1